Organism: Bacillus cereus ATCC 14579
Source: RegPrecise 3
Regulator type: RNA regulatory element
Size: 5 genes in 2 operons
Method: comparative genomics reconstruction; positions are relative to the first gene's start codon

Regulated operons:
Operon queT
  Element: ATAACGTGGTTCGAA... at -50 (score 53.5)
  queT (BC1599): Substrate-specific component QueT (COG4708) of predicted queuosine-regulated ECF transporter
Operon queC-queD-queE-queF
  Element: CGGGAGAGGTTCGCG... at -136 (score 49.6)
  queC (BC1341): Queuosine Biosynthesis QueC ATPase
  queD (BC1342): Queuosine biosynthesis QueD, PTPS-I
  queE (BC1343): Queuosine Biosynthesis QueE Radical SAM
  queF (BC1344): NADPH dependent preQ0 reductase

Regulon: PreQ1 regulon
Biological process: Queuosine biosynthesis
Effector: Pre-queuosine1
Regulator family: RF00522
Regulog: PreQ1 - Bacillales
